Pathway figure: Emerging role of pyroptosis in pediatric cancers: from mechanism to therapy
Paper: The emerging role of pyroptosis in pediatric cancers: from mechanism to therapy. Hua Wang, et al. J Hematol Oncol. 2022;15:140. PMC9547461, F2
Text mining of the figure suggests these Homo sapiens genes: TNF, TRADD, TRAF2, TRAF5, TAB2, RIPK1, RIPK3, SPATA2, MLKL, GSDME, ZBP1, GSDMD, NLRC4, NLRP1, FADD, CASP8, BID, BAX, APAF1

Caption: The cross talk between pyroptosis and apoptosis or necroptosis. a–b Interplay between necroptosis and pyroptosis. MLKL is the terminal executioner of necroptosis, which is also a key intermedium between necroptosis and pyroptosis. RIPK1-RIPK3 association or cytosolic ZBP1 activation results in phosphorylation of MLKL, thus forming pores on the membrane and engaging necroptosis. Plasma and K+ efflux mediated by MLKL can ultimately lead to cellular stress, triggering NLRP3 activation, inflammasome assembly, and caspase-1 cleavage, which is the canonical pyroptosis pathway. ZBP1 can directly activate NLRP3 inflammasome in response to virus infection. Additionally, when TNF binding to TNFR on the cell membrane, complex I is assembled and activated, further forming ripoptosome complex. Caspase-8 from ripoptosome complex can in turn promote the initiation of caspase-3 and -7 to execute GSDME-mediated pyroptosis. b–c Interplay between pyroptosis and apoptosis. Caspase family of proteases and its targeting downstream molecules connect apoptosis with pyroptosis. In extrinsic apoptosis, recruitment of FADD and caspase-8 promotes the initiation of the death-inducing signaling complex (DISC) when death receptor is activated. Then, activated caspase-8 from DISC can promote the initiation of caspase-3 and -7 and execute GSDME-mediated pyroptosis. In intrinsic apoptosis, Bcl-2 family member Bid can be cleaved by caspase-8 and pyroptosis-inducing caspase-1 into proapoptotic tBID, together with intracellular stress, mitochondrial outer membrane permeabilization (MOMP) is induced, subsequently triggering cytochrome c release, apoptosome formation and caspase-9 activation, which in turn promotes activation of caspase-3 and -7
